Possible Homo sapiens genes, matched automatically to the figure's text: KEAP1, NOX1, MAF
Possible Mus musculus genes, matched automatically to the figure's text: Keap1, Nox1, Maf

Caption: During homeostatic conditions, the Keap1 proteins binds with the nuclear factor Nrf2, inhibiting its translocation to the nucleus and the induction of the transcription of Nrf2-dependent reading frames. Lactobacilli-induced ROS generation causes the oxidation of cysteine residues within Keap1, which results in conformation change of Keap1 and the release of its inhibitory acuity on Nrf2. Nrf2 is then free to translocate into the nucleus where it binds to a DNA site known as an anti-oxidant response promoter elements. Nrf2 binding to these sites eventuates in the expression of a battery of phase II detoxifying genes that function in cytoprotection. The gene products from this regulon function to protect proteins in the cytosol from excessive ROS induced oxidation, thereby promoting cell survival, especially in circumstances of simultaneous exogenous oxidative insults. Future studies will focus on identifying the potencies of candidate probiotic bacteria for their capacities to stimulate cytoprotective Nrf2 pathway signaling.
Paper: The Influence of the Gut Microbiota on Host Physiology: In Pursuit of Mechanisms. Rheinallt M. Jones. Yale J Biol Med. 2016 Sep;89(3):285-297. PMC5045138, F2
Pathway figure: During homeostatic conditions, the Keap1 proteins binds with the nuclear factor Nrf2, inhibiting its translocation to the nucleus and the induction of the transcription of Nrf2-dependent reading frames
